glutamate biosynthesis II

Organism: Homo sapiens
Source: HumanCyc 17.1

Identifier: GLUTAMATE-SYN2-PWY
Pathway class: L-glutamate Biosynthesis
Evidence: computational, experimental

Summary:
Glutamate is biosynthesized in the mitochondrion from the tricarboxylic acid (TCA) cycle intermediate α-ketoglutarate. As shown in this pathway, glutamate dehydrogenase NAD(P)+ produces glutamate by reductive amination of α-ketoglutarate with ammonia. Glutamate is a precursor of proline, ornithine, arginine and glutamine.

Steps:
1. ammonia + NAD(P)H + 2 H+ + 2-oxoglutarate <=> NAD(P)+ + H2O + L-glutamate (EC 1.4.1.3; GLUTAMATE-DEHYDROGENASE-NADP+-RXN)
   enzyme: glutamate dehydrogenase, encoded by GLUD2; evidence: experimental, PMID 8207021. Note: Glutamate dehydrogenases (GDHs) are homohexameric mitochondrial matrix enzymes that catalyze the reversible oxidative deamination of L-glutamate to 2-oxoglutarate and ammonia. Mammalian GDHs are unusual enzymes, in that they are able to use either NAD or NADP as a co-factor. Two GDH enzymes are knowns in humans. GDH1 is expressed at high levels in liver, brain, pancreas and kidney, but not in muscle. GDH2 is encoded by an X chromosome-linked intronless gene, designated GLUD2, and is expressed in human retina, testis, and, at lower levels, brain [PMID 8207021]. Allosteric control of mammalian GDH activity by positive effectors (e.g. ADP and L-leucine) and negative effectors (e.g. GTP) has been studied extensively [PMID 11903050].
   enzyme: Glutamate dehydrogenase 1, mitochondrial, encoded by GLUD1; located in mitochondrion
   enzyme: Glutamate dehydrogenase 2, mitochondrial, encoded by GLUD2; located in mitochondrion
   enzyme: glutamate dehydrogenase, encoded by GLUD1; inhibited by GTP; evidence: experimental, PMID 753382, 11903050. Note: Glutamate dehydrogenases (GDHs) are homohexameric mitochondrial matrix enzymes that catalyze the reversible oxidative deamination of L-glutamate to 2-oxoglutarate and ammonia. Mammalian GDHs are unusual enzymes, in that they are able to use either NAD or NADP as a co-factor. Two GDH enzymes are knowns in humans. GDH1 is expressed at high levels in liver, brain, pancreas and kidney, but not in muscle. GDH2 is encoded by an X chromosome-linked intronless gene, designated GLUD2, and is expressed in human retina, testis, and, at lower levels, brain [PMID 8207021]. Allosteric control of mammalian GDH activity by positive effectors (e.g. ADP and L-leucine) and negative effectors (e.g. GTP) has been studied extensively [PMID 11903050]. Nonequilibrium pH gradient gel electrophoresis performed on GDH1 purified from brain showed that the purified enzyme consists of four major isoproteins with different abundance, isoelectric points, and molecular weights [PMID 2573605].

Genes (2): GLUD2, GLUD1
